Escherichia_coli_MG1655_HMOs (BioModels MODEL2405300001): Lipoic acid metabolism
Organism: Escherichia coli
1 reaction and 1 gene.
The model assigns no subsystems; reactions are grouped by the KEGG pathway of their KEGG reaction, so a group may be only a fragment of its pathway.

reaction | equation | compartment | EC | gene rule | PMID
Lipoate-ATP adenylate transferase | ATP + Lipoate + H+ -> Lipoyl-AMP + Diphosphate | cytosol | 2.7.7.63, 6.3.1.20 | NP_418803.1 | -